fatty acid biosynthesis initiation (type II)

Organism: Arabidopsis thaliana
Source: AraCyc PMN 17

Steps:
1. acetyl-CoA + a [carboxyl-carrier protein dimer]-N6-carboxybiotinyl-L-lysine => malonyl-CoA + a [biotin carboxyl-carrier-protein dimer]-N6-biotinyl-L-lysine (EC 2.1.3.15; RXN0-5055)
   enzyme: ATP synthase subunit b, encoded by ATCG00130
   enzyme: acetyl-CoA carboxytransferase, encoded by AT3G15690, AT1G52670, AT5G15530
2. malonyl-CoA + a soluble [acyl-carrier protein] => coenzyme A + a malonyl-[acp] (EC 2.3.1.39; MALONYL-COA-ACP-TRANSACYL-RXN)
   enzyme: [acyl-carrier-protein] S-malonyltransferase, encoded by AT2G30200
3. acetyl-CoA + a malonyl-[acp] + H+ => an acetoacetyl-[acp] + coenzyme A + CO2 (EC 2.3.1.180; 2.3.1.180-RXN)
   enzyme: beta-ketoacyl-[acyl-carrier-protein] synthase III, encoded by AT1G62640

Genes (11): atpF, AT3G15690, AT1G52670, BCCP2, EMB3147, KAS III, accD, CAC3, CAC2, CAC1, ACC2

Identifier: PWY-4381
Pathway class: Fatty Acid Biosynthesis Initiation
Part of: superpathway of fatty acid biosynthesis II (plant)
Linked pathways: acetyl-CoA -> pyruvate decarboxylation to acetyl CoA I
References: PMID 15215578, 12624762, 1328217, 14660674, 12781773, 11094259, 10446384, 15952903, 17112527, 22753059, 10629181

Summary:
Supporting evidence for this pathway in Arabidopsis thaliana col: This pathway is on the list of Common Viridiplantae Pathways (CVP) generated for the COMET project, which includes pathways that are thought to be present in all or most Viridiplantae species including algae. All UPP pathways are automatically imported into databases regardless of Pathologic predictions. Summary from MetaCyc: General Background Fatty acids are key building blocks for the phospholipid components of cell membranes and are determinants of intracellular communication, in the form of lipid second messengers [PMID 11094259], and fatty acyl moieties of proteins that modify their location and function [PMID 10446384]. There are two basic types of fatty acid (FAS) biosynthesis mechanisms. The type I system is found in mammals and lower eukaryotes. The mammalian system consists of a single gene product that contains all of the reaction centers required to produce a fatty acid (see fatty acid synthase from Homo sapiens), while the system of lower eukaryotes (such as yeast) consists of two genes, whose polypeptide products combine to form a multifunctional complex (see fatty acid synthase from Saccharomyces cerevisiae). Type II systems are found in bacteria, plants [PMID 15952903], parasites of the Apicomplexa phylum [PMID 17112527] and mitochondria [PMID 12882974, 12654921]. The reactions in these systems are catalyzed by a series of individual soluble proteins that are each encoded by a discrete gene, and the pathway intermediates are transferred between the enzymes as thioesters of a soluble [acyl-carrier protein]. The best studied pathway is that of Escherichia coli, from which all the enzymes have been purified and crystalized. In plants fatty acid synthesis occurs mainly in plastids of leaf mesophyll cells, seeds, and oil-accumulating fruits. Although most of the synthesis occurrs in plastids, it has been shown that mitochondria are also capable of synthesizing fatty acids [PMID 14660674]. Fatty acid biosynthesis starts with an initiation sequence that produces an acetoacetyl-[acp], an activated molecule that is used for subsequent elongation reactions, which ultimately produce the final fatty acid products. This pathway describes only the initiation sequence, subsequent elongation reactions are described in the pathways fatty acid elongation--saturated, palmitate biosynthesis II (type II fatty acid synthase) and (5Z)-dodecenoate biosynthesis I. About This Pathway Escherichia coli has several different routes in which it can produce acetoacetyl-ACP, and this pathway describes the major route. In it, one acetyl-CoA molecule is converted to malonyl-CoA, which is then activated to a malonyl-[acp] that is condensed with a second acetyl-CoA molecule to form an acetoacetyl-[acp]. The first enzyme in this pathway, acetyl-CoA carboxylase complex, is the controlling point for the flux of carbon into lipids. It is a biotin-containing multi-enzyme complex with two activities, biotin carboxylase and acetyl-CoA carboxyltransferase, catalyzing two half reactions that combined condense hydrogen carbonate with acetyl-CoA to yield malonyl-CoA. Further discussion of this enzyme is available in the pathway malonyl-CoA biosynthesis via biotin-carboxyl carrier protein. In plants this reaction is catalyzed by the plastidic heteromeric acetyl-CoA carboxylase. A second, homomeric form of the enzyme is cytosolic and is involved in very-long-chain fatty acid biosynthesis and synthesis of flavonoids. The malonyl-CoA is next attached to a soluble [acyl-carrier protein] by the enzyme [acyl-carrier-protein] S-malonyltransferase. The last step of the pathway, the condensation of a second acetyl-CoA with malonyl-[acp], is carried out by the condensing enzyme β-ketoacyl-ACP synthase (KAS). Escherichia coli, as well as most plants, has three β-ketoacyl-ACP synthases: KASI, KASII and KASIII, encoded by EG10274, EG12606 and EG10277, respectively. KASIII is the key enzyme in the initiation of fatty acids biosynthesis. It selectively catalyzes the formation of acetoacetyl-ACP and specifically uses CoA thioesters rather than acyl-ACP as the primer. The products tend to be shorter than the products of KASI and II, which are involved primarily in elongation reactions. Unlike the other two enzymes, KASIII cannot participate in the terminal elongation steps of fatty acid biosynthesis [PMID 15952903]. It should be noted that in some bacteria, including Pseudomonas aeruginosa, a different enzyme, encoded by the G-15300 gene, catalyzes the condensation of acetyl-CoA with malonyl-[acp] [PMID 22753059]. KASIII is inhibited by long-chain acyl-ACPs, indicating a role in feedback regulation of fatty acid synthesis. Since it catalyzes the first condensation step in fatty acid synthesis, it is able to control the rate of fatty acid initiation. The substrate specificity of KASIII is a major determining factor in membrane fatty acid composition of an organism. In Escherichia coli the enzyme is highly selective for acetyl-CoA, and thus only straight-chain fatty acids are produced in this organism. In many gram-positive bacteria, such as Bacillus subtilis, the enzyme prefers branched-chain acyl-CoA substrates derived from amino acid metabolism, leading to the production of primarily iso- and anteisobranched fatty acids [PMID 10629181]. Other potential routes for fatty acid biosynthesis initiation in Escherichia coli are described in fatty acid biosynthesis initiation II and fatty acid biosynthesis initiation III.
